ZBTB7C (Homo sapiens): relations recorded in Comparative Toxicogenomics Database
Pathway Commons computed the links between genes from records about chemicals. Many just mean that two genes share a chemical or a treatment in the cited papers.

ZBTB7C has its expression controlled by TGFB1 [PMID 30165855].
ZBTB7C is affected by 17alpha-ethynylestradiol [PMID 18936297]; 17beta-estradiol [PMID 30165855]; Aflatoxin B2 alpha [PMID 30157460]; Arsenic [PMID 32525701]; CGP 52608 [PMID 28238834]; Lactic Acid [PMID 30851411]; O-methyleugenol [PMID 32234424]; aflatoxin B1 [PMID 30157460, 32234424]; benzo[a]pyrene [PMID 27901495, 30157460]; bisphenol A [PMID 31601247]; doxorubicin [PMID 29803840]; fulvestrant [PMID 31601247]; lead(0) [PMID 28903495]; perfluorobutyric acid [PMID 36251517]; perfluorooctanoic acid [PMID 36251517]; sodium arsenite [PMID 34032870]; sunitinib [PMID 31533062]; triclosan [PMID 30510588]; valproic acid [PMID 17963808, 25979313, 29154799].
ZBTB7C is in a complex with RORA.